MNXR115057: formylmethanofuran-tetrahydromethanopterin formyltransferase

Reaction: 5,6,7,8-tetrahydromethanopterin + Formylmethanofuran = 5-Formyl-5,6,7,8-tetrahydromethanopterin + Methanofuran
Not balanced or not checked.
Compounds:
- 5,6,7,8-tetrahydromethanopterin (MNXM1103753; chebi:58103), C30H42N6O16P, charge -3, SMILES C[C@@H]1NC2=C(N[C@H]1[C@@H](C)NC1=CC=C(C[C@H](O)[C@H](O)[C@H](O)CO[C@H]3O[C@H](COP(=O)([O-])O[C@@H](CCC(=O)[O-])C(=O)[O-])[C@@H](O)[C@H]3O)C=C1)C(=O)NC(N)=N2
- Formylmethanofuran (MNXM726624; keggC:C21629), C25H31N4O9*, charge 0, SMILES [*]N[C@@H](CCC(=O)N[C@@H](CCC(=O)NCCC1=CC=C(OCC2=COC(CNC=O)=C2)C=C1)C(=O)O)C(=O)O
- 5-Formyl-5,6,7,8-tetrahydromethanopterin (MNXM162740; keggC:C01274), C31H45N6O17P, charge 0, SMILES C[C@@H]1NC2=C(C(=O)NC(N)=N2)N(C=O)[C@H]1[C@@H](C)NC1=CC=C(C[C@H](O)[C@H](O)[C@H](O)CO[C@H]2O[C@H](COP(=O)(O)O[C@@H](CCC(=O)O)C(=O)O)[C@@H](O)[C@H]2O)C=C1
- Methanofuran (MNXM726268; keggC:C21621), C24H31N4O8*, charge 0, SMILES [*]N[C@@H](CCC(=O)N[C@@H](CCC(=O)NCCC1=CC=C(OCC2=COC(CN)=C2)C=C1)C(=O)O)C(=O)O
EC numbers: 2.3.1.101 (formylmethanofuran--tetrahydromethanopterin N-formyltransferase)

The same reaction in each source database:
- MetaCyc 2.3.1.101-RXN: tetrahydromethanopterin + a formylmethanofuran + H+ <=> 5-formyl-tetrahydromethanopterin + a methanofuran
- ModelSEED rxn17445 (formylmethanofuran-tetrahydromethanopterin formyltransferase; 2.3.1.101-RXN.c; FTR; N-formylmethanofuran(CHO-MFR):tetrahydromethanopterin(H4MPT) formyltransferase; formylmethanofuran-tetrahydromethanopterin N-formyltransferase; formylmethanofuran:5,6,7,8-tetrahydromethanopterin 5-formyltransferase; formylmethanofuran:5,6,7,8-tetrahydromethanopterin N5-formyltransferase; formylmethanofuran:tetrahydromethanopterin formyltransferase): H+ + H4MPT + Formyl-methanofurans = 5-Formyl-H4MPT + Methanofurans
